Left side:
- 1,2-di-(9Z-octadecenoyl)-sn-glycerol [1,2-dioleoyl-sn-glycerol]: CHEBI:52333; formula C39H72O5, charge 0; SMILES CCCCCCCC/C=C\CCCCCCCC(=O)OC[C@H](CO)OC(=O)CCCCCCC/C=C\CCCCCCCC
- hexadecanoyl-CoA [palmitoyl-CoA(4−)]: CHEBI:57379; formula C37H62N7O17P3S, charge -4; SMILES CCCCCCCCCCCCCCCC(=O)SCCNC(=O)CCNC(=O)[C@H](O)C(C)(C)COP(=O)([O-])OP(=O)([O-])OC[C@H]1O[C@@H](n2cnc3c(N)ncnc32)[C@H](O)[C@@H]1OP(=O)([O-])[O-]
Right side:
- 1,2-di-(9Z)-octadecenoyl-3-hexadecanoyl-sn-glycerol [1,2-dioleoyl-3-palmitoyl-sn-glycerol]: CHEBI:75583; formula C55H102O6, charge 0; SMILES CCCCCCCC/C=C\CCCCCCCC(=O)OC[C@H](COC(=O)CCCCCCCCCCCCCCC)OC(=O)CCCCCCC/C=C\CCCCCCCC
- CoA [coenzyme A(4−)]: CHEBI:57287; formula C21H32N7O16P3S, charge -4; SMILES CC(C)(COP(=O)([O-])OP(=O)([O-])OC[C@H]1O[C@@H](n2cnc3c(N)ncnc32)[C@H](O)[C@@H]1OP(=O)([O-])[O-])[C@@H](O)C(=O)NCCC(=O)NCCS
Reaction SMILES (left to right): CCCCCCCC/C=C\CCCCCCCC(=O)OC[C@H](CO)OC(=O)CCCCCCC/C=C\CCCCCCCC.CCCCCCCCCCCCCCCC(=O)SCCNC(=O)CCNC(=O)[C@H](O)C(C)(C)COP(=O)([O-])OP(=O)([O-])OC[C@H]1O[C@@H](N2C=NC3=C2N=CN=C3N)[C@H](O)[C@@H]1OP(=O)([O-])[O-]>>CCCCCCCC/C=C\CCCCCCCC(=O)OC[C@H](COC(=O)CCCCCCCCCCCCCCC)OC(=O)CCCCCCC/C=C\CCCCCCCC.CC(C)(COP(=O)([O-])OP(=O)([O-])OC[C@H]1O[C@@H](N2C=NC3=C2N=CN=C3N)[C@H](O)[C@@H]1OP(=O)([O-])[O-])[C@@H](O)C(=O)NCCC(=O)NCCS
Status: approved, chemically balanced.

Enzymes curated in Swiss-Prot (16 proteins, 9 organisms):
- Homo sapiens (Human): DGAT1, Diacylglycerol O-acyltransferase 1 (O75907; physiological direction left-to-right; by similarity); AWAT2, Acyl-CoA wax alcohol acyltransferase 2 (Q6E213; physiological direction left-to-right; experimental; PMID:16106050); DGAT2, Diacylglycerol O-acyltransferase 2 (Q96PD7; physiological direction left-to-right; by similarity)
- Mus musculus (Mouse): Awat2, Acyl-CoA wax alcohol acyltransferase 2 (Q6E1M8; physiological direction left-to-right; by similarity); Dgat2, Diacylglycerol O-acyltransferase 2 (Q9DCV3; physiological direction left-to-right; experimental; PMID:15834126, PMID:16106050); Dgat1, Diacylglycerol O-acyltransferase 1 (Q9Z2A7; physiological direction left-to-right; experimental; PMID:15834126, PMID:16106050)
- Bos taurus (Bovine): DGAT2, Diacylglycerol O-acyltransferase 2 (Q70VZ8; physiological direction left-to-right; by similarity); DGAT1, Diacylglycerol O-acyltransferase 1 (Q8MK44; physiological direction left-to-right; by similarity)
- Chlorocebus aethiops (Green monkey) (Cercopithecus aethiops): DGAT1, Diacylglycerol O-acyltransferase 1 (Q9GMF1; physiological direction left-to-right; by similarity)
- Danio rerio (Zebrafish) (Brachydanio rerio): dgat2, Diacylglycerol O-acyltransferase 2 (Q4V9F0; physiological direction left-to-right; by similarity)
- Dictyostelium discoideum (Social amoeba): dgat2, Diacylglycerol O-acyltransferase 2 (Q54GC1; physiological direction left-to-right; by similarity); dgat1, Diacylglycerol O-acyltransferase 1 (Q55BH9; physiological direction left-to-right; by similarity)
- Rattus norvegicus (Rat): Dgat2, Diacylglycerol O-acyltransferase 2 (Q5FVP8; physiological direction left-to-right; by similarity); Dgat1, Diacylglycerol O-acyltransferase 1 (Q9ERM3; physiological direction left-to-right; by similarity)
- Xenopus laevis (African clawed frog): dgat2, Diacylglycerol O-acyltransferase 2 (Q6PAZ3; physiological direction left-to-right; by similarity)
- Xenopus tropicalis (Western clawed frog) (Silurana tropicalis): dgat2, Diacylglycerol O-acyltransferase 2 (Q6P342; physiological direction left-to-right; by similarity)

Literature: PMID:3422635, PMID:15834126, PMID:16106050

These participants make up RHEA:38163: 1,2-di-(9Z-octadecenoyl)-sn-glycerol + hexadecanoyl-CoA = 1,2-di-(9Z)-octadecenoyl-3-hexadecanoyl-sn-glycerol + CoA
Gene Ontology function: GO:0004144 diacylglycerol O-acyltransferase activity
Specific form of: an acyl-CoA + a 1,2-diacyl-sn-glycerol = a triacyl-sn-glycerol + CoA (RHEA:10868)
